Organism: Homo sapiens

Regulation collected from pathway and interaction resources:
SYK (Tyrosine-protein kinase SYK) activates [this gene product] [SIGNOR; PMID 19151749]
Signalling regulators without a cited paper, each activates [this gene product]: DYRK4, PRKACA, PRKCD, STK17A [Wang]
AR (Androgen receptor) regulates transcription of [this gene product] [HTRIdb; PMID 20610535]
E2F4 (Transcription factor E2F4) regulates transcription of [this gene product] [HOCOMOCO, HTRIdb, PAZAR, DoRothEA confidence C; PMID 17531812]
FOXP3 (Forkhead box protein P3) regulates transcription of [this gene product] [HTRIdb; PMID 20554955]
hsa-miR-21 targets the mRNA of [this gene product] [miR2Disease, miRTarBase, miRecords; PMID 19559015, 24690174]
Binding partners, no direction known: FLII [HINT, HPRD, IntAct, Lit-BM-17, SPIKE; PMID 10366446, 33961781, 9525888, 9671805, 19265123, 26496610]; [this gene product] [HINT, InnateDB; PMID 23099021, 24567534]

Intercellular roles and location: intracellular
NetPath pathways: Thymic stromal lymphopoietin (TSLP)

Target: LRRFIP1
Identifier: Q32MZ4
Protein name: Leucine-rich repeat flightless-interacting protein 1